# 5-Hydroxy-N-formylkynurenine
KEGG compound C05648
Also called: 5-Hydroxy-N-formyl-L-kynurenine

Properties
  Formula: C11H12N2O5
  Exact mass: 252.0746
  Mol weight: 252.22

Reactions
  5-Hydroxy-L-tryptophan + Oxygen <=> 5-Hydroxy-N-formylkynurenine (R02702, EC 1.13.11.52)
  5-Hydroxy-N-formylkynurenine + H2O <=> 5-Hydroxykynurenine + Formate (R04911, EC 3.5.1.9)

Pathways
  Tryptophan metabolism (map00380)
  Metabolic pathways (map01100)

Cross-references
  PubChem: 7959
  NIKKAJI: J2.756.642A
